Equation: alpha-D-glucose 1-phosphate + ATP = alpha-D-glucose 1,6-bisphosphate + ADP + H(+)
Left side:
- alpha-D-glucose 1-phosphate [α-D-glucose 1-phosphate(2−)]: CHEBI:58601; formula C6H11O9P, charge -2; SMILES O=P([O-])([O-])O[C@H]1O[C@H](CO)[C@@H](O)[C@H](O)[C@H]1O
- ATP [ATP(4−)]: CHEBI:30616; formula C10H12N5O13P3, charge -4; SMILES Nc1ncnc2c1ncn2[C@@H]1O[C@H](COP(=O)([O-])OP(=O)([O-])OP(=O)([O-])[O-])[C@@H](O)[C@H]1O
Right side:
- alpha-D-glucose 1,6-bisphosphate [α-D-glucose 1,6-bisphosphate(4−)]: CHEBI:58392; formula C6H10O12P2, charge -4; SMILES O=P([O-])([O-])OC[C@H]1O[C@H](OP(=O)([O-])[O-])[C@H](O)[C@@H](O)[C@@H]1O
- ADP [ADP(3−)]: CHEBI:456216; formula C10H12N5O10P2, charge -3; SMILES Nc1ncnc2c1ncn2[C@@H]1O[C@H](COP(=O)([O-])OP(=O)([O-])[O-])[C@@H](O)[C@H]1O
- H(+) [hydron]: CHEBI:15378; formula H, charge 1; SMILES [H+]
Reaction SMILES (left to right): O=P([O-])([O-])O[C@H]1O[C@H](CO)[C@@H](O)[C@H](O)[C@H]1O.NC1=NC=NC2=C1N=CN2[C@@H]1O[C@H](COP(=O)([O-])OP(=O)([O-])OP(=O)([O-])[O-])[C@@H](O)[C@H]1O>>O=P([O-])([O-])OC[C@H]1O[C@H](OP(=O)([O-])[O-])[C@H](O)[C@@H](O)[C@@H]1O.NC1=NC=NC2=C1N=CN2[C@@H]1O[C@H](COP(=O)([O-])OP(=O)([O-])[O-])[C@@H](O)[C@H]1O.[H+]
Status: approved, chemically balanced.

Literature: PMID:18135764

Enzyme classification: EC 2.7.1.10, phosphoglucokinase
Gene Ontology function: GO:0050190 phosphoglucokinase activity
Cross-references: MetaCyc PHOSPHOGLUCOKINASE-RXN; KEGG R00949
Rhea entry RHEA:13377.
